Double strand breaks repair

Organism: Bacillus subtilis 168
Source: SubtiWiki functional category

Parent categories: Information processing > Genetics > DNA repair/ recombination

Genes and their functions:
- recU (BSU_22310): DNA repair/ recombination and chromosome segregation
   product: Holliday junction resolvase
   reaction: binds Holliday junctions with high affinity [PMID 24770420]; inhibits recA filament growth, facilitates recA disassembly from preformed filaments [PMID 30050509]; endonucleolytic cleavage at a junction such as a reciprocal single-stranded crossover between two homologous DNA duplexes (Holliday junction) (according to UniProt); promotes a net recA disassembly from viral ssDNAs not homologous to the host genome [PMID 31876108]
   effectors: recU-mediated Holliday junction resolution is stimulated by ruvB-ATP [PMID 24770420]; disA [PMID 34768753]
- ruvA (BSU_27740): DNA repair/ recombination
   product: Holliday junction DNA helicase
   reaction: inhibits resolution of Holliday junctions by recU-ruvB [PMID 24770420]; ATP + H2O => ADP + H+ + phosphate (according to UniProt)
   effectors: disA [PMID 34768753]; Interactions; part of the ruvA-ruvB-recU resolvasome [PMID 24770420]
- ruvB (BSU_27730): DNA repair/ recombination
   product: Holliday junction DNA helicase
   reaction: ruvB-ATP stimulates recU-mediated Holliday junction resolution [PMID 24770420]; ATP + H2O => ADP + H+ + phosphate (according to UniProt)
   effectors: disA [PMID 34768753]; Interactions; part of the ruvA-ruvB-recU resolvasome [PMID 24770420]
   localization: cytoplasm (according to Swiss-Prot)
